Glycolysis in Chlamydia pneumoniae (Chlamydophila pneumoniae)

Class: Carbohydrate degradation

Sub-pathway: D-glyceraldehyde 3-phosphate and glycerone phosphate from D-glucose
Step 2 of 4: Glucose-6-phosphate isomerase, gene pgi (CPn_1025), UniProt Q9Z6N4, EC 5.3.1.9
  alpha-D-glucose 6-phosphate = beta-D-fructose 6-phosphate [RHEA:11816]
  Location: Cytoplasm
  Evidence for the pathway: by sequence model

Sub-pathway: D-glyceraldehyde 3-phosphate from glycerone phosphate
Step 1 of 1: Triosephosphate isomerase, gene tpiA (CPn_1063), UniProt Q9Z6J6, EC 5.3.1.1
  D-glyceraldehyde 3-phosphate = dihydroxyacetone phosphate [RHEA:18585]
  Location: Cytoplasm
  Evidence for the pathway: by sequence model

Sub-pathway: pyruvate from D-glyceraldehyde 3-phosphate
Step 1 of 5: Glyceraldehyde-3-phosphate dehydrogenase, gene gap (CPn_0624), UniProt Q9Z7T0, EC 1.2.1.12
  D-glyceraldehyde 3-phosphate + phosphate + NAD(+) = (2R)-3-phospho-glyceroyl phosphate + NADH + H(+) [RHEA:10300]
  Location: Cytoplasm
  Function: Catalyzes the oxidative phosphorylation of glyceraldehyde 3-phosphate (G3P) to 1,3-bisphosphoglycerate (BPG) using the cofactor NAD. The first reaction step involves the formation of a hemiacetal intermediate between G3P and a cysteine residue, and this hemiacetal intermediate is then oxidized to a thioester, with concomitant reduction of NAD to NADH. The reduced NADH is then exchanged with the second NAD, and the thioester is attacked by a nucleophilic inorganic phosphate to produce BPG.
  Evidence for the pathway: curator inference
Step 2 of 5: Phosphoglycerate kinase, gene pgk (CPn_0679), UniProt Q9Z7M5, EC 2.7.2.3
  (2R)-3-phosphoglycerate + ATP = (2R)-3-phospho-glyceroyl phosphate + ADP [RHEA:14801]
  Location: Cytoplasm
Step 3 of 5: 2,3-bisphosphoglycerate-dependent phosphoglycerate mutase, gene gpmA (CPn_0863), UniProt Q9Z743, EC 5.4.2.11
  (2R)-2-phosphoglycerate = (2R)-3-phosphoglycerate [RHEA:15901]
  Evidence for the pathway: by sequence model
Step 4 of 5: Enolase, gene eno (CPn_0800), UniProt Q9Z7A6, EC 4.2.1.11
  (2R)-2-phosphoglycerate = phosphoenolpyruvate + H2O [RHEA:10164]
  Cofactors: Mg(2+)
  Location: Cytoplasm. Secreted. Cell surface
  Evidence for the pathway: by sequence model
Step 5 of 5: Pyruvate kinase, gene pyk (CPn_0097), UniProt Q9Z984, EC 2.7.1.40
  pyruvate + ATP = phosphoenolpyruvate + ADP + H(+) [RHEA:18157]
  Cofactors: Mg(2+), K(+)
